Pathway: L-arginine biosynthesis
Organism: Vibrio cholerae serotype O1 (strain ATCC 39315 / El Tor Inaba N16961)

Class: Amino-acid biosynthesis

Regulator: Arginine repressor, gene argR (VC_0431), UniProt Q9KUT4
  Location: Cytoplasm
  Function: Regulates arginine biosynthesis genes.

Sub-pathway: L-ornithine from N(2)-acetyl-L-ornithine (linear)
Step 1 of 1: Acetylornithine deacetylase, gene argE (VC_2645), UniProt Q9KNT5, EC 3.5.1.16
  N(2)-acetyl-L-ornithine + H2O = L-ornithine + acetate [RHEA:15941]
  Cofactors: Zn(2+), Co(2+), glutathione
  Location: Cytoplasm
  Function: Catalyzes the hydrolysis of the amide bond of N(2)-acetylated L-amino acids. Cleaves the acetyl group from N-acetyl-L-ornithine to form L-ornithine, an intermediate in L-arginine biosynthesis pathway, and a branchpoint in the synthesis of polyamines.
  Evidence for the pathway: by sequence model

Sub-pathway: N(2)-acetyl-L-ornithine from L-glutamate
Step 1 of 4: Amino-acid acetyltransferase, gene argA (VC_2316), UniProt Q9KPQ0, EC 2.3.1.1
  L-glutamate + acetyl-CoA = N-acetyl-L-glutamate + CoA + H(+) [RHEA:24292]
  Location: Cytoplasm
Step 2 of 4: Acetylglutamate kinase, gene argB (VC_2643), UniProt Q9KNT7, EC 2.7.2.8
  N-acetyl-L-glutamate + ATP = N-acetyl-L-glutamyl 5-phosphate + ADP [RHEA:14629]
  Location: Cytoplasm
  Evidence for the pathway: by sequence model
Step 3 of 4: N-acetyl-gamma-glutamyl-phosphate reductase, gene argC (VC_2644), UniProt Q9KNT6, EC 1.2.1.38
  N-acetyl-L-glutamate 5-semialdehyde + phosphate + NADP(+) = N-acetyl-L-glutamyl 5-phosphate + NADPH + H(+) [RHEA:21588]
  Location: Cytoplasm
  Evidence for the pathway: by sequence model
Step 4 of 4: Acetylornithine aminotransferase, gene argD (VC_2618), UniProt Q9KNW2, EC 2.6.1.11
  N(2)-acetyl-L-ornithine + 2-oxoglutarate = N-acetyl-L-glutamate 5-semialdehyde + L-glutamate [RHEA:18049]
  Cofactors: pyridoxal 5'-phosphate
  Location: Cytoplasm
  Evidence for the pathway: by sequence model

Sub-pathway: carbamoyl phosphate from bicarbonate
Step 1 of 1: Carbamoyl phosphate synthase small chain, gene carA (VC_2390), UniProt Q9KPH8, EC 6.3.5.5
  hydrogencarbonate + L-glutamine + 2 ATP + H2O = carbamoyl phosphate + L-glutamate + 2 ADP + phosphate + 2 H(+) [RHEA:18633]
  L-glutamine + H2O = L-glutamate + NH4(+) [RHEA:15889]
  Function: Small subunit of the glutamine-dependent carbamoyl phosphate synthetase (CPSase). CPSase catalyzes the formation of carbamoyl phosphate from the ammonia moiety of glutamine, carbonate, and phosphate donated by ATP, constituting the first step of 2 biosynthetic pathways, one leading to arginine and/or urea and the other to pyrimidine nucleotides. The small subunit (glutamine amidotransferase) binds and cleaves glutamine to supply the large subunit with the substrate ammonia.
  Evidence for the pathway: by sequence model
Step 1 of 1: Carbamoyl phosphate synthase large chain, gene carB (VC_2389), UniProt Q9KPH9, EC 6.3.4.16, 6.3.5.5
  hydrogencarbonate + L-glutamine + 2 ATP + H2O = carbamoyl phosphate + L-glutamate + 2 ADP + phosphate + 2 H(+) [RHEA:18633]
  hydrogencarbonate + NH4(+) + 2 ATP = carbamoyl phosphate + 2 ADP + phosphate + 2 H(+) [RHEA:18029]
  Cofactors: Mg(2+), Mn(2+)
  Function: Large subunit of the glutamine-dependent carbamoyl phosphate synthetase (CPSase). CPSase catalyzes the formation of carbamoyl phosphate from the ammonia moiety of glutamine, carbonate, and phosphate donated by ATP, constituting the first step of 2 biosynthetic pathways, one leading to arginine and/or urea and the other to pyrimidine nucleotides. The large subunit (synthetase) binds the substrates ammonia (free or transferred from glutamine from the small subunit), hydrogencarbonate and ATP and carries out an ATP-coupled ligase reaction, activating hydrogencarbonate by forming carboxy phosphate which reacts with ammonia to form carbamoyl phosphate.
  Evidence for the pathway: by sequence model

Sub-pathway: L-arginine from L-ornithine and carbamoyl phosphate
Step 1 of 3: Ornithine carbamoyltransferase, gene argF (VC_2508), UniProt Q9KP68, EC 2.1.3.3
  carbamoyl phosphate + L-ornithine = L-citrulline + phosphate + H(+) [RHEA:19513]
  Location: Cytoplasm
  Function: Reversibly catalyzes the transfer of the carbamoyl group from carbamoyl phosphate (CP) to the N(epsilon) atom of ornithine (ORN) to produce L-citrulline.
  Evidence for the pathway: by sequence model
Step 2 of 3: Argininosuccinate synthase, gene argG (VC_2642), UniProt Q9KNT8, EC 6.3.4.5
  L-citrulline + L-aspartate + ATP = 2-(N(omega)-L-arginino)succinate + AMP + diphosphate + H(+) [RHEA:10932]
  Location: Cytoplasm
  Evidence for the pathway: by sequence model
Step 3 of 3: Argininosuccinate lyase, gene argH (VC_2641), UniProt Q9KNT9, EC 4.3.2.1
  2-(N(omega)-L-arginino)succinate = fumarate + L-arginine [RHEA:24020]
  Location: Cytoplasm
  Evidence for the pathway: by sequence model
